STAT 3 signaling pathway and site of action of napabucasin
Emerging Therapies in the Management of Advanced-Stage Gastric Cancer. Vivek Kumar, et al. Front Pharmacol. 2018;9:404. PMC6146175, F5

STAT 3 signaling pathway and site of action of napabucasin. Attachment of cytokines to its receptors activates Janus kinases which in turn phosphorylates STAT 3. The phosphorylation of STAT 3 leads to dimerization and activation of STAT 3. STAT 3 enters the nuclei to bind at STAT 3 binding sites on DNA which triggers transcription of several proteins which regulate cell proliferation, survival, angiogenesis, invasion and migration. Through Beta-catenin pathway STAT 3 induces genes responsible to trigger the formation and maintenance of stem cells.

Possible Homo sapiens genes, matched automatically to the figure's text: IL6, CAT, NANOG, MMP2, RHO
